TRAF6 (TNF receptor-associated factor 6)
Signalling relations curated in SPIKE. Organism: Homo sapiens.

- Member of: IL-1R1/MYD88/Traf6 (complex); IRAK1-P(n):TRAF6 (complex); Viral dsRNA:TLR3:TRIF:TRAF6:TAK1:TAB1:TAB2 Complex (complex); TRAFs (family)
- Upstream: OTUB2 inhibits (-) TRAF6 by deubiqitination [Li 2010, PMID 19996094]
- Upstream: TICAM1 activates (+) TRAF6 by physical interaction [Kawai 2006, PMID 16410796]
- Upstream: SOCS3 inhibits (-) TRAF6 by physical interaction [Miao 2008, PMID 18055217]
- Upstream: IRAKs activates (+) TRAF6 by phosphorylation [Wu 2003, PMID 14579250]
- Upstream: ATM activates (+) TRAF6 by physical interaction [Sabatel 2011, PMID 21872579] [Hinz 2010, PMID 20932475]
- Upstream: mir146 fam inhibits (-) TRAF6 by mrna stability [Ma 2011, PMID 21502305] [Taganov 2006, PMID 16885212]
- Upstream: CYLD inhibits (-) TRAF6 by deubiqitination [Kovalenko 2003, PMID 12917691]
- Upstream: SUMO ligases activates (+) TRAF6 by sumoylation [Pham 2008, PMID 18093978]
- Upstream: UBE2N activates (+) TRAF6 by ubiquitination [Sabatel 2011, PMID 21872579] [Blackwell 2009, PMID 18981220]
- Upstream: OTUB1 inhibits (-) TRAF6 by deubiqitination [Li 2010, PMID 19996094]
- Upstream: H2O2 activates (+) TRAF6 [Li 2006, PMID 16354686]
- Downstream: TRAF6 activates (+) MAP3K7 by ubiquitination [Kawai 2006, PMID 16410796]
- Downstream: TRAF6 activates (+) TAB2 by physical interaction [Morlon 2005, PMID 16251197]
- Downstream: TRAF6 activates (+) BECN1 by polyubiquitination. regulates Beclin and Vps34 activity during inflammatory induced autophagy [Shi 2010, PMID 20501938]
- Downstream: TRAF6 activates (+) IRF5 by ubiquitination [Balkhi 2008, PMID 18824541] [Balkhi 2010, PMID 19786094]
- Downstream: TRAF6 activates (+) Tabs by ubiquitination, acting on TAB1 [Li 2010, PMID 19775907]
- Downstream: TRAF6 activates (+) Akt by ubiquitination, acting on AKT3 [Yang 2009, PMID 19713527]
- Downstream: TRAF6 activates (+) AKT1 by ubiquitination [Yang 2009, PMID 19713527]
- Downstream: TRAF6 regulates (effect not stated) TAB2 by indirect. Extracted automatically from Kegg XML filespath:hsa04620
- Downstream: TRAF6 activates (+) MAP3K5 by physical interaction [Fujino 2007, PMID 17724081]
- Downstream: TRAF6 inhibits (-) the regulation of MYB by MYB, acting on MYB [Pham 2008, PMID 18093978]
- Interacts with: RPL23A (Y2H) [PMID 17145710]; RAB7A (Y2H) [PMID 17145710]; PSMC1 (Y2H) [PMID 14743216, 17145710]; EIF2S3 (Y2H) [PMID 17145710, 17353931]; PA2G4 (Y2H) [PMID 17145710, 17353931]; RHPN2 (Y2H) [PMID 17145710]; SEPTIN11 (Y2H) [PMID 17145710]; PSMA1 (Y2H) [PMID 14743216, 17145710]; IL1R1 (Y2H) [PMID 16286467, 17145710]; EIF1AX (Y2H) [PMID 17145710, 17353931]; TUBB6 (Y2H) [PMID 14743216, 17145710]; RAB7B (IP) [PMID 17353931]; FABP5 (Y2H) [PMID 17145710]; DHX9 (Y2H) [PMID 17145710, 17353931]; MARS1 (Y2H) [PMID 17145710]; RCC1 (Y2H) [PMID 17145710, 17353931]; TPR (Y2H) [PMID 17145710]; GNAI3 (Y2H) [PMID 17145710]; PSAT1 (IP) [PMID 17353931]; GARS1 (Y2H) [PMID 17145710]; PGRMC1 (Y2H) [PMID 17145710, 17353931]; HSPA4L (Y2H) [PMID 17145710]; GANAB (Y2H) [PMID 17145710, 17353931]; ACAT2 (Y2H) [PMID 17145710]; RANBP1 (Y2H) [PMID 17145710]
- Interacts with: MTHFD1 (Y2H) [PMID 17145710, 17353931]; TARS1 (Y2H) [PMID 17145710, 17353931]; ELOC (Y2H) [PMID 17145710]; GXYLT1 (Y2H) [PMID 17145710, 17353931]; EIF3K (Y2H) [PMID 17145710, 17353931]; ATP5MF (Y2H) [PMID 17145710, 17353931]; MIF (Y2H) [PMID 17145710, 17353931]; CD44 (Y2H) [PMID 17145710]; PPP2R1A (Y2H) [PMID 17145710]; PCNA (Y2H) [PMID 17145710]; FSCN1 (Y2H) [PMID 17145710, 17353931]; DDB1 (Y2H) [PMID 17145710, 17353931]; PRKCZ (IP) [PMID 10747026, 16189514]; TAB2 (Y2H) [PMID 17145710]; VARS2 (IP) [PMID 17353931]; RPS10 (Y2H) [PMID 17145710]; UBE2M (Y2H) [PMID 17145710, 17353931]; CAPZB (Y2H) [PMID 17145710]; HSPA1A (Y2H) [PMID 14743216, 17145710]; REXO2 (Y2H) [PMID 17145710]; HYOU1 (Y2H) [PMID 17145710, 17353931]; PSMC2 (Y2H) [PMID 14743216, 17145710]; STIP1 (Y2H) [PMID 17145710]; PSMD11 (Y2H) [PMID 14743216, 17145710]; ATP2A2 (Y2H) [PMID 14743216, 17145710]
- Interacts with: HNRNPL (Y2H) [PMID 17145710, 17353931]; EEF1A2 (Y2H) [PMID 14743216, 17145710]; DDX21 (Y2H) [PMID 17145710]; RCC2 (Y2H) [PMID 17145710, 17353931]; MIA2 (Y2H) [PMID 17145710, 17353931]; TDP2 (IP) [PMID 16189514]; AIMP2 (IP) [PMID 17353931]; MOB1A (Y2H) [PMID 17145710, 17353931]; TMED10 (IP) [PMID 17353931]; PNP (Y2H) [PMID 17145710]; PRKCSH (Y2H) [PMID 17145710, 17353931]; ACTR2 (Y2H) [PMID 17145710]; GNB2 (Y2H) [PMID 17145710]; PGD (Y2H) [PMID 17145710]; PSMD3 (Y2H) [PMID 14743216, 17145710]; ECHS1 (Y2H) [PMID 17145710]; NEDD8 (Y2H) [PMID 17145710]; RAP1A (Y2H) [PMID 17145710]; NUDT11 (Y2H) [PMID 17145710, 17353931]; RIN2 (IP) [PMID 17353931]; STRADB (IP) [PMID 16189514]; RPL38 (Y2H) [PMID 17145710]; NUDT21 (Y2H) [PMID 17145710, 17353931]; MCM7 (Y2H) [PMID 17145710, 17353931]; MCM6 (Y2H) [PMID 17145710]
- Interacts with: PSMB5 (Y2H) [PMID 14743216, 17145710]; TRIM28 (Y2H) [PMID 17145710, 17353931]; PSMA6 (Y2H) [PMID 17145710, 17353931]; MAP4K4 (IP) [PMID 16286467]; AICDA (IP) [PMID 17353931]; IL25 (IP) [PMID 17353931]; XIAP (IP) [PMID 16189514]; SIGLEC7 (IP) [PMID 17353931]; TIFA (Y2H) [PMID 10920205]; IARS1 (IP) [PMID 17353931]; ERLIN1 (Y2H) [PMID 14743216, 17145710]; GSPT1 (Y2H) [PMID 17145710]; NHP2 (Y2H) [PMID 17145710, 17353931]; ATIC (Y2H) [PMID 17145710, 17353931]; PSMC3 (Y2H) [PMID 14743216, 17145710]; HSPA9 (Y2H) [PMID 14743216, 17145710]; SET (IP) [PMID 17353931]; PCMT1 (Y2H) [PMID 17145710]; DIABLO (Y2H) [PMID 17145710, 17353931]; THRAP3 (Y2H) [PMID 17145710, 17353931]; CYB5A (Y2H) [PMID 17145710, 17353931]; PSMB6 (Y2H) [PMID 14743216, 17145710]; IER3IP1 (Y2H) [PMID 17145710, 17353931]; CYCS (Y2H) [PMID 17145710, 17353931]; PELI3 (Y2H) [PMID 17145710]
- Interacts with: NAA30 (IP) [PMID 17353931]; BAG2 (Y2H) [PMID 17145710]; OAT (Y2H) [PMID 17145710]; TRAF2 (IP) [PMID 16189514, 16713569]; ATP5PO (Y2H) [PMID 17145710, 17353931]; EIF4G1 (Y2H) [PMID 17145710, 17353931]; RPS27A [PMID 14743216]; EEF1D (Y2H) [PMID 17145710, 17353931]; SAE1 (IP) [PMID 17353931]; LRRC59 (Y2H) [PMID 17145710, 17353931]; HARS1 (Y2H) [PMID 17145710]; SPHK1 (IP) [PMID 17124500]; AKR1B1 (Y2H) [PMID 17145710]; AK2 (Y2H) [PMID 17145710, 17353931]; RPL18A (Y2H) [PMID 17145710]; TRMT112 (IP) [PMID 17353931]; TICAM2 (Y2H) [PMID 12721283, 17145710]; RPS9 (Y2H) [PMID 17145710]; RANGAP1 (Y2H) [PMID 17145710, 17353931]; IL33R (Y2H) [PMID 16286016, 17145710]; HEATR3 (Y2H) [PMID 17145710]; PSMD7 (Y2H) [PMID 14743216, 17145710]; VPS35 (Y2H) [PMID 17145710, 17353931]; CAPZA1 (Y2H) [PMID 17145710]; UEVLD (Y2H) [PMID 19549727]
- Interacts with: NASP (Y2H) [PMID 17145710, 17353931]; IPO7 (Y2H) [PMID 14743216, 17145710]; APEX1 (Y2H) [PMID 17145710]; MAPRE1 (Y2H) [PMID 17145710]; PDIA4 (Y2H) [PMID 17145710, 17353931]; SYK (IP) [PMID 16189514]; SDCCAG8 (Y2H) [PMID 17145710, 17353931]; HSPA1L (Y2H) [PMID 14743216, 17145710]; HNRNPDL (Y2H) [PMID 17145710, 17353931]; RHOC (Y2H) [PMID 17145710, 17353931]; G3BP1 (IP) [PMID 17353931]; EDA2R (Y2H) [PMID 15280356, 17145710]; EZR (Y2H) [PMID 17145710, 17353931]; TNFAIP3 (Y2H) [PMID 11463333, 17145710]; TBCA (Y2H) [PMID 17145710]; FANCD2 (Y2H) [PMID 14743216, 17145710]; PSMA4 (Y2H) [PMID 14743216, 17145710]; RPA3 (Y2H) [PMID 17145710]; ubc13-uev1a [PMID 19775907]; HNRNPC (Y2H) [PMID 17145710, 17353931]; TSN (Y2H) [PMID 17145710]; TUBA3C (Y2H) [PMID 14743216, 17145710]; TUFM (Y2H) [PMID 17145710, 17353931]; PTGES3 (Y2H) [PMID 17145710, 17353931]; TXN (Y2H) [PMID 17145710]
- Interacts with: ETF1 (Y2H) [PMID 17145710, 17353931]; HMGB2 (Y2H) [PMID 17145710, 17353931]; NPM1 (IP) [PMID 17353931]; FASTKD2 (Y2H) [PMID 17145710, 17353931]; PREP (Y2H) [PMID 17145710]; LRPPRC (Y2H) [PMID 17145710, 17353931]; PSMD13 (Y2H) [PMID 14743216, 17145710]; UBA2 (IP) [PMID 17353931]; TAGLN2 (Y2H) [PMID 17145710, 17353931]; CTPS1 (Y2H) [PMID 17145710, 17353931]; GSTO1 (Y2H) [PMID 17145710]; BRI3BP (Y2H) [PMID 14743216, 17145710]; PPP2CB (Y2H) [PMID 17145710]; HSPE1 (Y2H) [PMID 17145710]; PCBP1 (Y2H) [PMID 17145710]; FAAP24 (Y2H) [PMID 17145710, 17353931]; MALT1 [PMID 15125833, 17948050]; IGF2R (Y2H) [PMID 17145710, 17353931]; KPNB1 (Y2H) [PMID 14743216, 17145710]; STRAP (Y2H) [PMID 17145710, 17353931]; ECSIT [PMID 10465784]; TRIM37 (IP) [PMID 16713569]; POLR2H (Y2H) [PMID 17145710, 17353931]; CIP2A (IP) [PMID 17353931]; UBE2D4 (Y2H) [PMID 19549727]
- Interacts with: MARCKS (Y2H) [PMID 17145710]; SEPTIN9 (Y2H) [PMID 17145710, 17353931]; TNFRSF1A [PMID 14743216]; BTF3 (Y2H) [PMID 17145710, 17353931]; CD40 (IP) [PMID 12140561, 15485859, 16189514]; GMFB (Y2H) [PMID 17145710]; ACTG1 [PMID 14743216]; SSB (Y2H) [PMID 17145710]; SLIRP (Y2H) [PMID 17145710, 17353931]; PSMD12 (Y2H) [PMID 14743216, 17145710]; RPL35A (Y2H) [PMID 17145710]; RPS3A (Y2H) [PMID 17145710, 17353931]; PSMD1 (Y2H) [PMID 14743216, 17145710]; EIF2S1 (Y2H) [PMID 17145710]; NAA50 (Y2H) [PMID 17145710]; CASP8 [PMID 16920630]; TRAF3IP2 (IP) [PMID 16189514]; CALM3 (IP) [PMID 14743216]; ITGA9 (IP) [PMID 17353931]; PSMD8 (Y2H) [PMID 14743216, 17145710]; PRPSAP1 (Y2H) [PMID 17145710, 17353931]; ACTR3 (Y2H) [PMID 17145710]; KCTD12 (Y2H) [PMID 17145710, 17353931]; RAC1 (IP) [PMID 17353931]; IRAK3 (Y2H) [PMID 10383454, 17145710]
- Interacts with: PSMB4 (Y2H) [PMID 17145710, 17353931]; RIPK2 (IP) [PMID 16189514]; MLEC (Y2H) [PMID 17145710, 17353931]; UBE2V2 (Y2H) [PMID 17145710, 17353931]; UBE2L3 (Y2H) [PMID 17145710, 17353931]; GLUD1 (Y2H) [PMID 17145710, 17353931]; UCHL1 (Y2H) [PMID 17145710]; UBB (IP) [PMID 16189514]; UBC (IP) [PMID 14743216]; UBE2D2 (Y2H) [PMID 19549727]; UBE2D1 [PMID 19549727]; UBE2E1 [PMID 19549727]; UBE2D3 (Y2H) [PMID 17145710, 17353931]; TARS3 (Y2H) [PMID 17145710]; VARS1 (Y2H) [PMID 17145710, 17353931]; HPRT1 (Y2H) [PMID 17145710, 17353931]; CS (Y2H) [PMID 17145710]; NUP155 (Y2H) [PMID 17145710, 17353931]; NUDT5 (Y2H) [PMID 17145710, 17353931]; PSMA2 (Y2H) [PMID 17145710]; OTUD7B (Y2H) [PMID 11463333, 17145710]; CBR1 (Y2H) [PMID 17145710, 17353931]; MCTS1 (IP) [PMID 17353931]; PNPT1 (Y2H) [PMID 17145710, 17353931]; PPM1G (Y2H) [PMID 17145710]
- Interacts with: RIDA (Y2H) [PMID 17145710, 17353931]; RNF126 (Y2H) [PMID 14743216, 17145710]; RUVBL1 (IP) [PMID 17353931]; ERH (Y2H) [PMID 17145710]; LHCGR (IP) [PMID 17353931]; IRAK4 (IP) [PMID 11960013, 16189514]; TAX1BP1 (IP) [PMID 17703191]; TJP2 (IP) [PMID 17353931]; PDIA6 (Y2H) [PMID 17145710, 17353931]; KCNQ1 (Y2H) [PMID 14743216, 17145710]; PFAS (Y2H) [PMID 17145710, 17353931]; CCDC59 (Y2H) [PMID 17145710, 17353931]; TRAFD1 (IP) [PMID 16221674]; ZMYND11 (IP) [PMID 20138174]; HSPA5 (Y2H) [PMID 14743216, 17145710]; PSMB3 (Y2H) [PMID 17145710]; SNAP91 [PMID 14743216]; HADHA (Y2H) [PMID 14743216, 17145710]; COPG1 (Y2H) [PMID 17145710, 17353931]; CHUK [PMID 15836773]; PAFAH1B2 (Y2H) [PMID 17145710]; STYXL2 (IP) [PMID 17353931]; RAB10 (Y2H) [PMID 17145710]; TUBB4A (IP) [PMID 14743216]; ADGRG6 (IP) [PMID 17353931]
- Interacts with: TUBB2B (Y2H) [PMID 14743216, 17145710]; EIF3F (Y2H) [PMID 17145710, 17353931]; MRPL13 (Y2H) [PMID 17145710]; SNU13 (Y2H) [PMID 17145710, 17353931]; PRMT1 (Y2H) [PMID 17145710, 17353931]; TMBIM6 (Y2H) [PMID 17145710, 17353931]; YARS1 (Y2H) [PMID 17145710]; ARPC2 (Y2H) [PMID 17145710, 17353931]; EIF2A (IP) [PMID 17353931]; PSMC6 (Y2H) [PMID 14743216, 17145710]; MAP3K14 (IP) [PMID 16189514]; NAP1L1 (Y2H) [PMID 17145710]; TAB3 (Y2H) [PMID 17145710]; MTPN (Y2H) [PMID 17145710]; EIF3I (Y2H) [PMID 17145710, 17353931]; DYNC1H1 (Y2H) [PMID 17145710, 17353931]; PHGDH (IP) [PMID 17353931]; PHPT1 (Y2H) [PMID 17145710, 17353931]; INTS6 (IP) [PMID 17353931]; PAICS (Y2H) [PMID 17145710, 17353931]; PTPN22 (IP) [PMID 17353931]; S100A11 (Y2H) [PMID 17145710, 17353931]; RAB11A (Y2H) [PMID 17145710, 17353931]; PSMB2 (Y2H) [PMID 14743216, 17145710]; ASXL2 (IP) [PMID 17353931]
- Interacts with: AHCYL2 (IP) [PMID 17353931]; MAP3K7 (Y2H) [PMID 17145710, 19232515, 21245467]; EPPK1 (Y2H) [PMID 17145710, 17353931]; PEBP1 (IP) [PMID 20043910]; ALK (Y2H) [PMID 17145710]; BUB3 (Y2H) [PMID 17145710]; TMEM109 (Y2H) [PMID 17145710]; CDC37 (Y2H) [PMID 17145710]; BPNT1 (Y2H) [PMID 17145710]; PSMD4 (Y2H) [PMID 14743216, 17145710]; SEC11A (Y2H) [PMID 17145710, 17353931]; USP7 (IP) [PMID 16713569]; RBBP7 (Y2H) [PMID 17145710]; SFN (IP) [PMID 17353931]; SLC16A1 (Y2H) [PMID 17145710]; HGS (IP) [PMID 17353931]; IRAK2 (Y2H) [PMID 9374458, 10383454, 17145710]; EIF3E (Y2H) [PMID 17145710]; MYDGF (Y2H) [PMID 17145710]; RPL35 (Y2H) [PMID 17145710]; ETFA (Y2H) [PMID 17145710]; CCL20 (IP) [PMID 18239685]; VDAC2 (Y2H) [PMID 17145710]; VDAC1 (Y2H) [PMID 17145710, 17353931]; VCP (Y2H) [PMID 14743216, 17145710, 17353931]
- Interacts with: HADH [PMID 14743216]; RCN2 (Y2H) [PMID 14743216, 17145710]; ZMYND10 (Y2H) [PMID 19549727]; SAR1A (Y2H) [PMID 17145710]; ZRANB1 (Y2H) [PMID 11463333, 17145710]; OR10J1 (Y2H) [PMID 17145710]; MRTO4 (Y2H) [PMID 17145710, 17353931]; DCXR (Y2H) [PMID 17145710]; PFKP (Y2H) [PMID 17145710, 17353931]; CDC42 (Y2H) [PMID 17145710]; CUL1 (Y2H) [PMID 17145710]; PSMD2 (Y2H) [PMID 14743216, 17145710]; CALR (Y2H) [PMID 17145710]; RPL24 (Y2H) [PMID 17145710]; VTA1 (Y2H) [PMID 17145710, 17353931]; GTPBP3 [PMID 14743216]; PARP1 (Y2H) [PMID 14743216, 17145710]; AP2A1 (Y2H) [PMID 17145710, 17353931]; EIF4E2 (Y2H) [PMID 17145710, 17353931]; HSPA8 (Y2H) [PMID 14743216, 17145710]; GSTM3 (Y2H) [PMID 17145710, 17353931]; EIF3M (Y2H) [PMID 17145710, 17353931]; MSN (Y2H) [PMID 17145710]; AKR1A1 (IP) [PMID 17353931]; PPIB (Y2H) [PMID 17145710, 17353931]
- Interacts with: GDI2 (Y2H) [PMID 17145710, 17353931]; ST13 (Y2H) [PMID 17145710]; APOBEC3A (IP) [PMID 17353931]; PSMD14 (Y2H) [PMID 17145710, 17353931]; ESD (Y2H) [PMID 17145710]; COX2 (Y2H) [PMID 17145710, 17353931]; TNFRSF11A (Y2H) [PMID 10075662, 17145710]; ANXA2 (Y2H) [PMID 17145710, 17353931]; ACTB (Y2H) [PMID 17145710]; EIF4E (Y2H) [PMID 17145710, 17353931]; SRC (IP) [PMID 16189514]; KHSRP (Y2H) [PMID 17145710]; CCDC88A (IP) [PMID 17353931]; PIN1 (Y2H) [PMID 17145710]; HSP90B3P [PMID 14743216]; TUBB [PMID 14743216]; ZNF675 (Y2H) [PMID 11751921, 17145710]; IRAK1 (Y2H) [PMID 10383454, 11518704, 17145710]; TAB1 (Y2H) [PMID 17145710]; TFRC (Y2H) [PMID 17145710]; RAB5C (Y2H) [PMID 17145710, 17353931]; PABPC1 (Y2H) [PMID 17145710, 17353931]; CD81 (Y2H) [PMID 17145710, 17353931]; CACYBP (Y2H) [PMID 17145710, 17353931]; SQSTM1 (IP) [PMID 10747026, 16189514, 16874300]
- Interacts with: MCM3 (Y2H) [PMID 17145710, 17353931]; PSMA3 (Y2H) [PMID 17145710, 17353931]; DUSP29 (Y2H) [PMID 17145710]; RUVBL2 (Y2H) [PMID 17145710, 17353931]; AHCY (Y2H) [PMID 17145710, 17353931]; LRSAM1 (IP) [PMID 17353931]; OPTN (IP) [PMID 17353931]; MAT2A (Y2H) [PMID 17145710, 17353931]; PFN2 (Y2H) [PMID 17145710]; APRT (Y2H) [PMID 17145710]; HHIP (IP) [PMID 17353931]; PELI1 (Y2H) [PMID 17145710]; ATP5PB (Y2H) [PMID 17145710]; PSMC5 (Y2H) [PMID 14743216, 17145710]; DDX3X (IP) [PMID 17353931]; PSMD6 (Y2H) [PMID 14743216, 17145710]; NPEPPS (Y2H) [PMID 17145710]; PSMC4 (Y2H) [PMID 17145710, 17353931]; ARRB1 (IP) [PMID 19879840]; DNAJA1 (Y2H) [PMID 14743216, 17145710]; CSDE1 (Y2H) [PMID 17145710, 17353931]; RTN4 (Y2H) [PMID 17145710, 17353931]; PHB2 (Y2H) [PMID 17145710]; SIL1 (IP) [PMID 17353931]